Enzyme class EC 2.4.2.-: Transferases > Glycosyltransferases > Pentosyltransferases

Members:

- EC 2.4.2.1: purine-nucleoside phosphorylase. (1) a purine D-ribonucleoside + phosphate = a purine nucleobase + alpha-D-ribose 1-phosphate. (2) a purine 2'-deoxy-D-ribonucleoside + phosphate = a purine nucleobase + 2-deoxy-alpha-D-ribose 1-phosphate
- EC 2.4.2.2: pyrimidine-nucleoside phosphorylase. (1) uridine + phosphate = alpha-D-ribose 1-phosphate + uracil. (2) cytidine + phosphate = cytosine + alpha-D-ribose 1-phosphate. (3) 2'-deoxyuridine + phosphate = 2-deoxy-alpha-D-ribose 1-phosphate + uracil. (4) thymidine + phosphate = 2-deoxy-alpha-D-ribose 1-phosphate + thymine
- EC 2.4.2.3: uridine phosphorylase. uridine + phosphate = alpha-D-ribose 1-phosphate + uracil
- EC 2.4.2.4: thymidine phosphorylase. thymidine + phosphate = 2-deoxy-alpha-D-ribose 1-phosphate + thymine
- EC 2.4.2.5: nucleoside ribosyltransferase. D-ribosyl-base(1) + base(2) = D-ribosyl-base(2) + base(1)
- EC 2.4.2.6: nucleoside deoxyribosyltransferase. 2-deoxy-D-ribosyl-base(1) + base(2) = 2-deoxy-D-ribosyl-base(2) + base(1)
- EC 2.4.2.7: adenine phosphoribosyltransferase. AMP + diphosphate = 5-phospho-alpha-D-ribose 1-diphosphate + adenine
- EC 2.4.2.8: hypoxanthine phosphoribosyltransferase. IMP + diphosphate = hypoxanthine + 5-phospho-alpha-D-ribose 1-diphosphate
- EC 2.4.2.9: uracil phosphoribosyltransferase. UMP + diphosphate = 5-phospho-alpha-D-ribose 1-diphosphate + uracil
- EC 2.4.2.10: orotate phosphoribosyltransferase. orotidine 5'-phosphate + diphosphate = orotate + 5-phospho-alpha-D-ribose 1-diphosphate
- EC 2.4.2.11: Transferred entry: 6.3.4.21 (nicotinate phosphoribosyltransferase)
- EC 2.4.2.12: nicotinamide phosphoribosyltransferase. beta-nicotinamide D-ribonucleotide + diphosphate = 5-phospho-alpha-D-ribose 1-diphosphate + nicotinamide + H(+)
- EC 2.4.2.13: Transferred entry: 2.5.1.6 (methionine adenosyltransferase)
- EC 2.4.2.14: amidophosphoribosyltransferase. 5-phospho-beta-D-ribosylamine + L-glutamate + diphosphate = 5-phospho-alpha-D-ribose 1-diphosphate + L-glutamine + H2O
- EC 2.4.2.15: guanosine phosphorylase. guanosine + phosphate = alpha-D-ribose 1-phosphate + guanine
- EC 2.4.2.16: urate-ribonucleoside phosphorylase. urate D-ribonucleoside + phosphate = alpha-D-ribose 1-phosphate + urate
- EC 2.4.2.17: ATP phosphoribosyltransferase. 1-(5-phospho-beta-D-ribosyl)-ATP + diphosphate = 5-phospho-alpha-D-ribose 1-diphosphate + ATP
- EC 2.4.2.18: anthranilate phosphoribosyltransferase. N-(5-phospho-beta-D-ribosyl)anthranilate + diphosphate = 5-phospho-alpha-D-ribose 1-diphosphate + anthranilate
- EC 2.4.2.19: nicotinate-nucleotide diphosphorylase (carboxylating). nicotinate beta-D-ribonucleotide + CO2 + diphosphate = quinolinate + 5-phospho-alpha-D-ribose 1-diphosphate + 2 H(+)
- EC 2.4.2.20: dioxotetrahydropyrimidine phosphoribosyltransferase. 5,6-dihydrouridine 5'-phosphate + diphosphate = 5,6-dihydrouracil + 5-phospho-alpha-D-ribose 1-diphosphate
- EC 2.4.2.21: nicotinate-nucleotide--dimethylbenzimidazole phosphoribosyltransferase. 5,6-dimethylbenzimidazole + nicotinate beta-D-ribonucleotide = alpha-ribazole 5'-phosphate + nicotinate + H(+)
- EC 2.4.2.22: xanthine phosphoribosyltransferase. XMP + diphosphate = xanthine + 5-phospho-alpha-D-ribose 1-diphosphate
- EC 2.4.2.23: Transferred entry: 2.4.2.2 (pyrimidine-nucleoside phosphorylase), 2.4.2.3 (uridine phosphorylase) and 2.4.2.4 (thymidine phosphorylase)
- EC 2.4.2.24: 1,4-beta-D-xylan synthase. [(1->4)-beta-D-xylan](n) + UDP-alpha-D-xylose = [(1->4)-beta-D-xylan](n+1) + UDP + H(+)
- EC 2.4.2.25: flavone apiosyltransferase. UDP-alpha-D-apiose + apigenin 7-O-beta-D-glucoside = 7-O-(beta-D-apiofuranosyl-1,2-beta-D-glucosyl)-5,7,4'-trihydroxyflavone + UDP + H(+)
- EC 2.4.2.26: protein xylosyltransferase. L-seryl-[protein] + UDP-alpha-D-xylose = 3-O-(beta-D-xylosyl)-L-seryl-[protein] + UDP + H(+)
- EC 2.4.2.27: dTDP-dihydrostreptose--streptidine-6-phosphate dihydrostreptosyltransferase. dTDP-L-dihydrostreptose + streptidine 6-phosphate = O-(1->4)-alpha-L-dihydrostreptosyl-streptidine 6-phosphate + dTDP + H(+)
- EC 2.4.2.28: S-methyl-5'-thioadenosine phosphorylase. S-methyl-5'-thioadenosine + phosphate = 5-(methylsulfanyl)-alpha-D-ribose 1-phosphate + adenine
- EC 2.4.2.29: tRNA-guanosine(34) preQ1 transglycosylase. 7-aminomethyl-7-carbaguanine + guanosine(34) in tRNA = 7-aminomethyl-7-carbaguanosine(34) in tRNA + guanine
- EC 2.4.2.30: NAD(+) ADP-ribosyltransferase. NAD(+) + (ADP-D-ribosyl)n-acceptor = nicotinamide + (ADP-D-ribosyl)n+1-acceptor + H(+)
- EC 2.4.2.31: NAD(+)--protein-arginine ADP-ribosyltransferase. L-arginyl-[protein] + NAD(+) = N(omega)-(ADP-D-ribosyl)-L-arginyl-[protein] + nicotinamide + H(+)
- EC 2.4.2.32: dolichyl-phosphate D-xylosyltransferase. a di-trans,poly-cis-dolichyl phosphate + UDP-alpha-D-xylose = a di-trans,poly-cis-dolichyl D-xylosyl phosphate + UDP
- EC 2.4.2.33: dolichyl-xylosyl-phosphate--protein xylosyltransferase. a di-trans,poly-cis-dolichyl D-xylosyl phosphate + L-seryl-[protein] = 3-O-(beta-D-xylosyl)-L-seryl-[protein] + a di-trans,poly-cis-dolichyl phosphate + H(+)
- EC 2.4.2.34: indolylacetylinositol arabinosyltransferase. indole-3-acetyl-1D-myo-inositol + UDP-beta-L-arabinopyranose = (indol-3-yl)acetyl-myo-inositol 3-L-arabinoside + UDP + H(+)
- EC 2.4.2.35: flavonol-3-O-glycoside xylosyltransferase. a flavonol 3-O-glycoside + UDP-alpha-D-xylose = a flavonol 3-O-[beta-D-xylosyl-(1->2)-beta-D-glycoside] + UDP + H(+)
- EC 2.4.2.36: NAD(+)--diphthamide ADP-ribosyltransferase. diphthamide-[translation elongation factor 2] + NAD(+) = N-(ADP-D-ribosyl)diphthamide-[translation elongation factor 2] + nicotinamide + H(+)
- EC 2.4.2.37: NAD(+)--dinitrogen-reductase ADP-D-ribosyltransferase. L-arginyl-[dinitrogen reductase] + NAD(+) = N(omega)-alpha-(ADP-D-ribosyl)-L-arginyl-[dinitrogen reductase] + nicotinamide + H(+)
- EC 2.4.2.38: glycoprotein 2-beta-D-xylosyltransferase. N(4)-{beta-D-GlcNAc-(1->2)-alpha-D-Man-(1->3)-[beta-D-GlcNAc-(1->2)-alpha-D-Man-(1->6)]-beta-D-Man-(1->4)-beta-D-GlcNAc-(1->4)-beta-D-GlcNAc}-L-asparaginyl-[protein] + UDP-alpha-D-xylose = N(4)-{beta-D-GlcNAc-(1->2)-alpha-D-Man-(1->3)-[beta-D-GlcNAc-(1->2)-alpha-D-Man-(1->6)]-[beta-D-Xyl-(1->2)]-beta-D-Man-(1->4)-beta-D-GlcNAc-(1->4)-beta-D-GlcNAc}-L-asparaginyl-[protein] + UDP + H(+)
- EC 2.4.2.39: xyloglucan 6-xylosyltransferase. Transfers an alpha-D-xylosyl residue from UDP-D-xylose to a glucose residue in xyloglucan, forming an alpha-(1->6)-D-xylosyl-D-glucose linkage
- EC 2.4.2.40: zeatin O-beta-D-xylosyltransferase. zeatin + UDP-alpha-D-xylose = O-beta-D-xylosylzeatin + UDP + H(+)
- EC 2.4.2.41: xylogalacturonan beta-1,3-xylosyltransferase. Transfers a xylosyl residue from UDP-D-xylose to a D-galactose residue in xylogalacturonan, forming a beta-1,3-D-xylosyl-D-galactose linkage
- EC 2.4.2.42: UDP-D-xylose:beta-D-glucoside alpha-1,3-D-xylosyltransferase. 3-O-(beta-D-glucosyl)-L-seryl-[EGF-like domain protein] + UDP-alpha-D-xylose = 3-O-[alpha-D-xylosyl-(1->3)-beta-D-glucosyl]-L-seryl-[EGF-like domain protein] + UDP + H(+)
- EC 2.4.2.43: lipid IVA 4-amino-4-deoxy-L-arabinosyltransferase. 4-amino-4-deoxy-alpha-L-arabinopyranosyl di-trans,octa-cis-undecaprenyl phosphate + lipid IVA = lipid IIA + di-trans,octa-cis-undecaprenyl phosphate
- EC 2.4.2.44: S-methyl-5'-thioinosine phosphorylase. S-methyl-5'-thioinosine + phosphate = 5-(methylsulfanyl)-alpha-D-ribose 1-phosphate + hypoxanthine
- EC 2.4.2.45: decaprenyl-phosphate phosphoribosyltransferase. trans,octa-cis-decaprenyl phosphate + 5-phospho-alpha-D-ribose 1-diphosphate + H(+) = trans,octa-cis-decaprenylphospho-beta-D-ribofuranose 5-phosphate + diphosphate
- EC 2.4.2.46: galactan 5-O-arabinofuranosyltransferase. Adds an alpha-D-arabinofuranosyl group from trans,octacis-decaprenylphospho-beta-D-arabinofuranose at the 5-O-position of the eighth, tenth and twelfth galactofuranose unit of the galactofuranan chain of [beta-D-galactofuranosyl-(1->5)-beta-D-galactofuranosyl-(1->6)]14-beta-D-galactofuranosyl-(1->5)-beta-D-galactofuranosyl-(1->4)-alpha-L-rhamnopyranosyl-(1->3)-N-acetyl-alpha-D-glucosaminyl-diphospho-trans,octacis-decaprenol
- EC 2.4.2.47: arabinofuranan 3-O-arabinosyltransferase. Adds an alpha-D-arabinofuranosyl group from trans,octacis-decaprenylphospho-beta-D-arabinofuranose at the 3-O-position of an alpha-(1->5)-arabinofuranan chain attached to a beta-(1->5)-galactofuranan chain
- EC 2.4.2.48: tRNA-guanine(15) transglycosylase. guanosine(15) in tRNA + 7-cyano-7-carbaguanine = 7-cyano-7-carbaguanosine(15) in tRNA + guanine
- EC 2.4.2.49: neamine phosphoribosyltransferase. neamine + 5-phospho-alpha-D-ribose 1-diphosphate = 5''-phosphoribostamycin + diphosphate
- EC 2.4.2.50: cyanidin 3-O-galactoside 2''-O-xylosyltransferase. cyanidin 3-O-beta-D-galactoside + UDP-alpha-D-xylose = cyanidin 3-O-[beta-D-xylosyl-(1->2)-beta-D-galactoside] + UDP + H(+)
- EC 2.4.2.51: anthocyanidin 3-O-glucoside 2'''-O-xylosyltransferase. an anthocyanidin 3-O-beta-D-glucoside + UDP-alpha-D-xylose = an anthocyanidin 3-O-beta-D-sambubioside + UDP + 2 H(+)
- EC 2.4.2.52: triphosphoribosyl-dephospho-CoA synthase. 3'-dephospho-CoA + ATP = 2'-(5''-triphospho-alpha-D-ribosyl)-3'-dephospho-CoA + adenine
- EC 2.4.2.53: undecaprenyl-phosphate 4-deoxy-4-formamido-L-arabinose transferase. UDP-4-deoxy-4-formamido-beta-L-arabinose + di-trans,octa-cis-undecaprenyl phosphate = 4-deoxy-4-formamido-alpha-L-arabinopyranosyl di-trans,octa-cis-undecaprenyl phosphate + UDP
- EC 2.4.2.54: beta-ribofuranosylphenol 5'-phosphate synthase. 5-phospho-alpha-D-ribose 1-diphosphate + 4-hydroxybenzoate + H(+) = 4-(beta-D-ribofuranosyl)phenol 5'-phosphate + CO2 + diphosphate
- EC 2.4.2.55: nicotinate D-ribonucleotide:phenol phospho-D-ribosyltransferase. nicotinate beta-D-ribonucleotide + phenol = phenyl 5-phospho-alpha-D-ribofuranoside + nicotinate + H(+)
- EC 2.4.2.56: kaempferol 3-O-xylosyltransferase. kaempferol + UDP-alpha-D-xylose = kaempferol 3-O-beta-D-xyloside + UDP + H(+)
- EC 2.4.2.57: AMP phosphorylase. (1) AMP + phosphate = alpha-D-ribose 1,5-bisphosphate + adenine. (2) CMP + phosphate = cytosine + alpha-D-ribose 1,5-bisphosphate. (3) UMP + phosphate = alpha-D-ribose 1,5-bisphosphate + uracil
- EC 2.4.2.58: hydroxyproline O-arabinosyltransferase. trans-4-hydroxy-L-prolyl-[protein] + UDP-beta-L-arabinofuranose = O-(beta-L-arabinofuranosyl)-trans-4-hydroxy-L-prolyl-[protein] + UDP + H(+)
- EC 2.4.2.59: sulfide-dependent adenosine diphosphate thiazole synthase. hydrogen sulfide + glycine + NAD(+) = ADP-5-ethyl-4-methylthiazole-2-carboxylate + nicotinamide + 3 H2O + H(+)
- EC 2.4.2.60: cysteine-dependent adenosine diphosphate thiazole synthase. [ADP-thiazole synthase]-L-cysteine + glycine + NAD(+) = [ADP-thiazole synthase]-dehydroalanine + ADP-5-ethyl-4-methylthiazole-2-carboxylate + nicotinamide + 3 H2O + 2 H(+)
- EC 2.4.2.61: alpha-dystroglycan beta1,4-xylosyltransferase. 3-O-[Rib-ol-P-Rib-ol-P-3-beta-D-GalNAc-(1->3)-beta-D-GlcNAc-(1->4)-(O-6-P-alpha-D-Man)]-Thr-[protein] + UDP-alpha-D-xylose = 3-O-[beta-D-Xyl-(1->4)-Rib-ol-P-Rib-ol-P-3-beta-D-GalNAc-(1->3)-beta-D-GlcNAc-(1->4)-(O-6-P-alpha-D-Man)]-Thr-[protein] + UDP + H(+)
- EC 2.4.2.62: xylosyl alpha-1,3-xylosyltransferase. 3-O-[alpha-D-xylosyl-(1->3)-beta-D-glucosyl]-L-seryl-[EGF-like domain protein] + UDP-alpha-D-xylose = 3-O-[alpha-D-xylosyl-(1->3)-alpha-D-xylosyl-(1->3)-beta-D-glucosyl]-L-seryl-[EGF-like domain protein] + UDP + H(+)
- EC 2.4.2.63: EGF-domain serine xylosyltransferase. L-seryl-[EGF-like domain protein] + UDP-alpha-D-xylose = 3-O-(beta-D-xylosyl)-L-seryl-[EGF-like domain protein] + UDP + H(+)
- EC 2.4.2.64: tRNA-guanosine(34) queuine transglycosylase. guanosine(34) in tRNA + queuine = queuosine(34) in tRNA + guanine
- EC 2.4.2.n1: Transferred entry: 2.4.2.43 (lipid IVA 4-amino-4-deoxy-L-arabinosyltransferase)
- EC 2.4.2.n2: Transferred entry: 2.4.2.42 (UDP-D-xylose:beta-D-glucoside alpha-1,3-D-xylosyltransferase)
- EC 2.4.2.n3: Transferred entry: 2.4.2.62 (xylosyl alpha-1,3-xylosyltransferase)
